A drug

[Properties]
Formula: C21H21FO5S
Exact mass: 404.1094
Mol weight: 404.45

[Efficacy]
Antidiabetic, SGLT-2 inhibitor

[Targets]
SLC5A2 (SGLT2)

[Metabolism]
Enzyme: UGT2B7

[Class]
Antidiabetic agent
DG02044  Hypoglycemic agent
DG01794  SGLT2 inhibitor
Metabolizing enzyme substrate
DG02924  UGT substrate
DG03190  UGT2B7 substrate

This drug is Ipragliflozin (INN).
KEGG drug D10196

[Classification]
Anatomical Therapeutic Chemical (ATC) classification > A ALIMENTARY TRACT AND METABOLISM > A10 DRUGS USED IN DIABETES > A10B BLOOD GLUCOSE LOWERING DRUGS, EXCL. INSULINS > A10BK Sodium-glucose co-transporter 2 (SGLT2) inhibitors > A10BK05 Ipragliflozin
Drug groups > Antidiabetic agent > DG02044  Hypoglycemic agent > DG01794  SGLT2 inhibitor > DG01248  Ipragliflozin
Drug groups > Metabolizing enzyme substrate > DG02924  UGT substrate > DG03190  UGT2B7 substrate > DG01248  Ipragliflozin
Target-based classification of drugs > Transporters > Solute carrier family > SLC5 > SLC5A2 (SGLT2)
Drug metabolizing enzymes and transporters [br08309.html] > Drug metabolizing enzymes

[Comment]
Phlorizin derivative
ATC code: A10BK05
Chemical structure group: DG01248
Product (DG01248): D10200<JP>
Product (mixture): D11064<JP>

[Cross-references]
CAS: 761423-87-4
PubChem: 163312229
